EC 2.5.1.71: leachianone-G 2''-dimethylallyltransferase

Reaction catalysed:
- leachianone G + dimethylallyl diphosphate = sophoraflavanone G + diphosphate
Other names: leachianone G 2''-dimethylallyltransferase; LG 2''-dimethylallyltransferase; LGDT
Comments:
- The reaction forms the lavandulyl sidechain of sophoraflavanone G by transferring a prenyl group to the 2'' position of another prenyl group attached at postiion 8 of leachianone G.
- The enzyme is specific for prenyl diphosphate as the prenyl donor, as it cannot be replaced by isopentenyl diphosphate or geranyl diphosphate.
- Euchrenone a7 (a 5-deoxy derivative of leachianone G) and kenusanone I (a 7-methoxy derivative of leachianone G) can also act as substrates, but more slowly.
- Along with EC 1.14.14.142 and EC 2.5.1.70, this enzyme forms part of the sophoraflavanone-G biosynthesis pathway.
Class: Transferases (EC 2.-.-.-) > Transferring alkyl or aryl groups, other than methyl groups (EC 2.5.-.-) > Transferring alkyl or aryl groups, other than methyl groups (EC 2.5.1.-)
Rhea reactions: leachianone G + dimethylallyl diphosphate = sophoraflavanone G + diphosphate (RHEA:10852)
